backdoor pathway of androgen biosynthesis (MetaCyc pathway; reactions matched in BKMS-react)

1. 5-Pregnene-3,20-dione = 4-Pregnene-3,20-dione
   enzyme: steroid DELTA-isomerase (EC 5.3.3.1) [Homo sapiens HSD3B1, HSD3B2; Mus musculus Hsd3b1, Hsd3b2, Hsd3b3, Hsd3b6]
   note: natural substrates
   ids: MetaCyc RXN66-354; BRENDA BS1077
2. 5alpha-androstan-3alpha,17beta-diol + NADP+ = 17beta-hydroxy-5alpha-androstan-3-one + NADPH
   enzyme: all-trans-retinol dehydrogenase (NAD+) (EC 1.1.1.105) [Homo sapiens ADH1B, ADH4, ADH7, HSD17B13, DHRS9, DHRS7C, HSD17B6, RDH16, SDR16C5; Mus musculus Adh4, Adh7, Hsd17b13, Dhrs9, Dhrs7c, Hsd17b6, Rdh16, Rdh7, Sdr16c5]; carbonyl reductase (NADPH) (EC 1.1.1.184) [Homo sapiens CBR1, CBR3, DHRS4; Mus musculus Cbr1, Cbr2, Cbr3, Dhrs4]; alcohol dehydrogenase (NADP+) (EC 1.1.1.2) [Homo sapiens AKR1A1, AKR7A3; Mus musculus Akr1a1; Saccharomyces cerevisiae S288C ADH6, ADH7, YPR1; Escherichia coli K-12 ahr, dkgA, dkgB, gpr, yahK, yeaE, yqhD]; 3(or 17)alpha-hydroxysteroid dehydrogenase (EC 1.1.1.209) [Homo sapiens AKR1C1, AKR1C2, AKR1C4, DHRS9, HSD17B6, RDH16, RDH5; Mus musculus Akr1c21, Dhrs9, Hsd17b6, Rdh16, Rdh5]; 3beta(or 20alpha)-hydroxysteroid dehydrogenase (EC 1.1.1.210) [Homo sapiens HSD3B1, AKR1C1, AKR1C3, AKR1C4, HSD17B7; Mus musculus Hsd3b1, Hsd3b4, Hsd3b5, Hsd17b7]; 3alpha-hydroxysteroid 3-dehydrogenase (Re-specific) (EC 1.1.1.213); 3beta-hydroxysteroid 3-dehydrogenase (EC 1.1.1.270) [Homo sapiens HSD3B1, AKR1C1, HSD17B7, DHRS11; Mus musculus Hsd3b1, Hsd3b4, Hsd3b5, Hsd17b7, Dhrs11; Saccharomyces cerevisiae S288C ERG27]; 3alpha-hydroxysteroid 3-dehydrogenase (EC 1.1.1.357) [Homo sapiens AKR1C1, AKR1C2, AKR1C3, AKR1C4]; 3alpha-hydroxysteroid 3-dehydrogenase (Si-specific) (EC 1.1.1.50); 3alpha(or 20beta)-hydroxysteroid dehydrogenase (EC 1.1.1.53) [Homo sapiens AKR1C1, AKR1C3, AKR1C4, DHRS9, HSD17B6, HSD17B10, RDH16, RDH5; Mus musculus Dhrs9, Hsd17b6, Hsd17b10, Rdh16, Rdh5]; trans-1,2-dihydrobenzene-1,2-diol dehydrogenase (EC 1.3.1.20) [Homo sapiens AKR1C1, AKR1C2, DHDH; Mus musculus Dhdh]
   note: The enzyme acts on multiple 3α-hydroxysteroids. A-specific with respect to NAD+ or NADP+. cf. |FRAME: RXN-13688 "EC 1.1.1.50, 3α-hydroxysteroid 3-dehydrogenase (B-specific)"|.; natural substrates
   ids: KEGG R08963; MetaCyc 1.1.1.210-RXN,RXN-12264; SABIO-RK 7911; BRENDA BS187692,BS257212_WOP
3. 3alpha-androstanediol + NADP+ = androsterone + NADPH
   enzyme: no enzyme assigned; 3(or 17)alpha-hydroxysteroid dehydrogenase (EC 1.1.1.209) [Homo sapiens AKR1C1, AKR1C2, AKR1C4, DHRS9, HSD17B6, RDH16, RDH5; Mus musculus Akr1c21, Dhrs9, Hsd17b6, Rdh16, Rdh5]; 3alpha(17beta)-hydroxysteroid dehydrogenase (NAD+) (EC 1.1.1.239) [Homo sapiens AKR1C3, HSD17B2, HSD17B8, HSD17B6, HSD17B10; Mus musculus Hsd17b2, Hsd17b8, Hsd17b6, Hsd17b10]; 3(or 17)beta-hydroxysteroid dehydrogenase (EC 1.1.1.51) [Homo sapiens AKR1C1, AKR1C2, AKR1C4, HSD17B1; Mus musculus Hsd17b1]; 17beta-estradiol 17-dehydrogenase (EC 1.1.1.62) [Homo sapiens AKR1C1, AKR1C2, AKR1C3, AKR1C4, HSD17B11, HSD17B12, HSD17B13, HSD17B1, HSD17B2, HSD17B3, HSD17B7, HSD17B8; Mus musculus Hsd17b11, Hsd17b12, Hsd17b13, Hsd17b1, Hsd17b2, Hsd17b3, Hsd17b7, Hsd17b8, Dhrs11, Hsd17b6, Hsd17b10]; testosterone 17beta-dehydrogenase (NADP+) (EC 1.1.1.64) [Homo sapiens AKR1B15, AKR1C3, HSD17B3; Mus musculus Hsd17b3]
   note: natural substrates
   ids: MetaCyc RXN-21978; SABIO-RK 11553,14988; BRENDA BS187722
4. pregnenolone + NAD+ = pregn-5-en-3,20-dione + NADH + H+
   enzyme: 3beta-hydroxy-DELTA5-steroid dehydrogenase (EC 1.1.1.145) [Homo sapiens HSD3B1, HSD3B2; Mus musculus Hsd3b1, Hsd3b2, Hsd3b3, Hsd3b6]; 3(or 17)beta-hydroxysteroid dehydrogenase (EC 1.1.1.51) [Homo sapiens AKR1C1, AKR1C2, AKR1C4, HSD17B1; Mus musculus Hsd17b1]
   note: natural substrates
   ids: MetaCyc RXN66-353; BRENDA BS257030_WOP
5. pregnenolone + reduced [NADPH-hemoprotein reductase] + dioxygen = 17-alpha-hydroxypregnenolone + oxidized [NADPH-hemoprotein reductase] + H2O
   enzyme: steroid 17alpha-monooxygenase (EC 1.14.14.19) [Homo sapiens CYP17A1; Mus musculus Cyp17a1]
   note: natural substrates, generic, protein
   ids: MetaCyc RXN66-340
6. 3beta,17alpha-dihydroxy-5-pregnen-20-one + NAD+ = 17alpha-hydroxypregn-5-ene-3,20-dione + NADH
   enzyme: 3beta-hydroxy-DELTA5-steroid dehydrogenase (EC 1.1.1.145) [Homo sapiens HSD3B1, HSD3B2; Mus musculus Hsd3b1, Hsd3b2, Hsd3b3, Hsd3b6]; 3(or 17)beta-hydroxysteroid dehydrogenase (EC 1.1.1.51) [Homo sapiens AKR1C1, AKR1C2, AKR1C4, HSD17B1; Mus musculus Hsd17b1]
   note: natural substrates
   ids: MetaCyc RXN66-350; BRENDA BS257031_WOP
7. pregn-5-ene-3,20-dione-17alpha-ol = 17alpha-hydroxyprogesterone
   enzyme: steroid DELTA-isomerase (EC 5.3.3.1) [Homo sapiens HSD3B1, HSD3B2; Mus musculus Hsd3b1, Hsd3b2, Hsd3b3, Hsd3b6]
   note: natural substrates
   ids: MetaCyc RXN66-351; BRENDA BS423963
8. 17-hydroxybrexanolone + reduced [NADPH-hemoprotein reductase] + dioxygen = androsterone + acetate + oxidized [NADPH-hemoprotein reductase] + H2O + H+
   enzyme: 17alpha-hydroxyprogesterone deacetylase (EC 1.14.14.32) [Homo sapiens CYP17A1; Mus musculus Cyp17a1]
   note: natural substrates, generic, protein
   ids: MetaCyc RXN-21976
9. 17-hydroxybrexanolone + NADP+ = 5alpha-pregnan-17alpha-3,20-dione-17-ol + NADPH + H+
   enzyme: 3alpha-hydroxysteroid 3-dehydrogenase (Re-specific) (EC 1.1.1.213)
   note: The enzyme acts on multiple 3α-hydroxysteroids. A-specific with respect to NAD+ or NADP+. cf. |FRAME: RXN-13688 "EC 1.1.1.50, 3α-hydroxysteroid 3-dehydrogenase (B-specific)"|.; natural substrates
   ids: MetaCyc RXN-21979
10. 17-hydroxybrexanolone + NAD+ = 5alpha-pregnan-17alpha-3,20-dione-17-ol + NADH + H+
   enzyme: 3alpha-hydroxysteroid 3-dehydrogenase (Re-specific) (EC 1.1.1.213)
   note: The enzyme acts on multiple 3α-hydroxysteroids. A-specific with respect to NAD+ or NADP+. cf. |FRAME: RXN-13688 "EC 1.1.1.50, 3α-hydroxysteroid 3-dehydrogenase (B-specific)"|.; natural substrates
   ids: MetaCyc RXN-21979_WOP
11. progesterone + dioxygen + reduced [NADPH-hemoprotein reductase] = 17-alpha-hydroxyprogesterone + oxidized [NADPH-hemoprotein reductase] + H2O
   enzyme: steroid 17alpha-monooxygenase (EC 1.14.14.19) [Homo sapiens CYP17A1; Mus musculus Cyp17a1]
   note: natural substrates, generic, protein
   ids: MetaCyc RXN66-355
12. 17alpha-hydroxyprogesterone + NADPH = 17alpha-hydroxy-5alpha-pregnan-3,20-dione + NADP+
   enzyme: 3-oxo-5alpha-steroid 4-dehydrogenase (NADP+) (EC 1.3.1.22) [Homo sapiens SRD5A1, SRD5A2, SRD5A3; Mus musculus Srd5a1, Srd5a2, Srd5a3; Arabidopsis thaliana DET2]
   note: natural substrates
   ids: MetaCyc RXN-21973; BRENDA BS260957
Gene names in square brackets are Swiss-Prot proteins with that EC number.